Birk-Landau-Perez syndrome
KEGG disease H02550
Category: Inherited metabolic disorder

Birk-Landau-Perez syndrome (BILAPES) is a novel autosomal recessive cerebro-renal syndrome characterized by early onset intellectual disability and tubulointerstitial nephropathy. It has been suggested that SLC30A9 mutation affecting intracellular zinc homeostasis causes this disease. SLC30A9 encodes a putative zinc transporter.

## Genes
- SLC30A9 (solute carrier family 30 member 9)

## Classification
- Human diseases in ICD-11 classification > 05 Endocrine, nutritional or metabolic diseases > Metabolic disorders > Disorders of metabolite absorption or transport > 5C64  Disorders of mineral absorption or transport

## Cross-references
- ICD-11: 5C64.2Y
- OMIM: 617595

## References
- Perez Y et al. SLC30A9 mutation affecting intracellular zinc homeostasis causes a novel cerebro-renal syndrome. Brain 140:928-939 (2017) doi:10.1093/brain/awx013
